Automatic matches of the figure's words to Homo sapiens gene names (unchecked): SOAT1, APOE, APOD

Caption: Schematic model of sequential hippocampal aging changes. EARLY ADULT, Early age-related alterations in hippocampal gene expression suggest an aging-related metabolic shift from glucose to FFAs/AAs/KBs as predominant fuel source. This shift appears orchestrated primarily in astrocytes with upregulation of genes in pathways for lipid and protein catabolism and upregulation of the lysosomal pathway. INTERMEDIATE, Astrocytes generate increased FFAs and AAs by releasing cytokines and complement components that trigger microglial inflammatory degradation of the lipid- and protein-rich myelin sheath, generating excess cholesterol as a byproduct. MIDLIFE/LATE, Increased excess cholesterol triggers upregulation of astrocytic ApoE, cholesterol trafficking, and myelinogenic programs that enable incorporation of excess cholesterol from ApoE-containing lipoproteins into remyelinating oligodendrocytes for storage/disposal. Elevated proteolysis activates antigen-presenting pathways in microglia. Together, the increased inflammation and energy-expensive glial activation induce damage in neurons (dashed outline) and compete for energy with neuronal signaling pathways, resulting in cognitive impairment.
Paper: Hippocampal and Cognitive Aging across the Lifespan: A Bioenergetic Shift Precedes and Increased Cholesterol Trafficking Parallels Memory Impairment. Inga Kadish, et al. J Neurosci. 2009 Feb 11;29(6):1805-1816. PMC2661568, Figure 6
Pathway figure: Schematic model of sequential hippocampal aging changes
